ARPC3: pathway-derived functional interactions
Reactome functional interaction network. Organism: Homo sapiens.

- ARPC3 is acted on by [activation, same complex, shared input] ABI1, BRK1, CYFIP2, NCK1, NCKAP1, WASF2, WASL.
- ARPC3 is acted on by [activation] ABI2, GAB1, NCK2, PDGFB, PDGFRB, WASF1.
- ARPC3 is acted on by [catalysis, same complex, shared input] MYO10.
- ARPC3 is functionally linked, without direction, to [same complex, shared input] AAK1, ACTB, ACTG1, ADRB2, AGFG1, AMPH, AP2A1, AP2A2, AP2B1, AP2M1, AP2S1, APOB, AREG, ARRB1, ARRB2, AVP, AVPR2, BAIAP2, BIN1, BTC, CBL, CD3D, CD3G, CD4, CDC42, CFTR, CHRM2, CLTA, CLTB, CLTC, CLTCL1, CTTN, CYFIP1, DAB2, DNAJC6, DNM2, DVL2, EGF, EGFR, EPGN, EPN1, EPN2, EPS15, EPS15L1, EREG, FNBP1, FNBP1L, FZD4, GAK, GAPVD1, GRB2, HBEGF, HEL-S-275, HGS, HIP1, HIP1R, HSPA8, IGF2R, IL7R, ITSN1, KIAA0319, LDLR, LDLRAP1, LRP2, M6PR, MYH2, MYO1C, NCKAP1L, NCKIPSD, NECAP1, OCRL, PACSIN2, PICALM, RAB5A, RAC1, REPS1, REPS2, RPS27A, SCARB2, SGIP1, SH3GL2, SH3KBP1, SLC18A3, SLC2A8, SNX9, STAM, STAM2, STON2, SYNJ1, SYNJ2, SYT1, SYT2, SYT9, TF, TFRC, TGFA, TGOLN2, TRIP10, UBA52, UBB, UBC, VAMP2, VAMP3, VAMP4, VAMP7, VAMP8, VCL, WAS, WIPF1, WIPF2, WIPF3, WNT5A.
- ARPC3 is functionally linked, without direction, to [same complex] ACTR2, ACTR3, ARPC1A, ARPC1B, ARPC2, ARPC4, ARPC5.
- ARPC3 is functionally linked, without direction, to [shared input] CD247, FCGR1A, FCGR2A, FCGR3A, IGHG1, IGHG2, IGHG3, IGHG4, IGHV, IGHV1-2, IGHV1-46, IGHV1-69, IGHV2-5, IGHV2-70, IGHV3-11, IGHV3-13, IGHV3-23, IGHV3-30, IGHV3-33, IGHV3-48, IGHV3-53, IGHV3-7, IGHV3-9, IGHV4-34, IGHV4-39, IGHV4-59, IGHV7-81, IGKC, IGKV1-12, IGKV1-16, IGKV1-17, IGKV1-33, IGKV1-39, IGKV1-5, IGKV1D-12, IGKV1D-16, IGKV2-29, IGKV2-30, IGKV2D-28, IGKV2D-30, IGKV2D-40, IGKV3-11, IGKV3-15, IGKV3-20, IGKV3D-20, IGKV4-1, IGKV5-2, IGLC1, IGLC2, IGLC3, IGLC6, IGLC7, IGLV, IGLV1-40, IGLV1-44, IGLV1-47, IGLV1-51, IGLV2-11, IGLV2-14, IGLV2-23, IGLV2-8, IGLV3-1, IGLV3-19, IGLV3-21, IGLV3-25, IGLV3-27, IGLV6-57, IGLV7-43, V1-11, V1-13, V1-16, V1-20, V1-3, V1-5, V1-7, V1-9, V2-11, V2-15, V2-17, V2-19, V2-8, V3-2, V3-3, V3-4, V4-1, V4-2, V4-6, V5-1, V5-4, V5-6.